A human gene variant entry

[Variations]
  mutations; OmimVar: 601920

[Networks]
  NOTCH signaling (nt06511)

[Diseases]
  Tetralogy of Fallot (H00549)
  Alagille syndrome (H00551)

Name of this variant: JAG1 mutation
KEGG variant 182v1, Homo sapiens
Type: Loss of function
Gene: JAG1  jagged canonical Notch ligand 1

[References]
  Penton AL et al. Notch signaling in human development and disease. Semin Cell Dev Biol 23:450-7 (2012) PMID:22306179
